A lipid-related gene of Macaca mulatta (LIPID MAPS Proteome Database).

GO function: oxidoreductase activity (IEA)
Domains: Aldo/keto reductase; Aldo/keto reductase subgroup; Aldo/keto reductase, conserved site; NADP-dependent oxidoreductase domain

Name of this entry: AKR1C4, aldo-keto reductase family 1, member C4 (chlordecone reductase; 3-alpha hydroxysteroid dehydrogenase, type I; dihydrodiol dehydrogenase 4) (Macaca mulatta).